# Lipid binding chaperones
Class: protein

Members:
1. unc-119 lipid binding chaperone: UNC119 (unc-119 lipid binding chaperone)